Caption: Proposed Biological Pathway by which Fructose may have a Role in Behavioral disorders and Obesity and Metabolic Syndrome.
Paper: Fructose and Uric Acid as Drivers of a Hyperactive Foraging Response: A Clue to Behavioral Disorders Associated with Impulsivity or Mania?. Richard J Johnson, et al. Evol Hum Behav. ;42(3):194-203. PMC8117086, F1
Pathway figure: Fructose and Uric Acid as Drivers of a Hyperactive Foraging Response: A Clue to Behavioral Disorders Associated with Impulsivity or Mania?
